# BRCC3
Organism: Homo sapiens

Complexes listed under this subunit:
BRCC3, ABRAXAS1, UIMC1, BABAM1, BABAM2 [KEGG-MEDICUS]
nuclear ubiquitin ligase complex: BRCC3, BABAM2 [Compleat; PMID 14636569]
BRISC complex: BRCC3 x2, ABRAXAS2 x2, BABAM1 x2, BABAM2 x2 [Compleat, ComplexPortal, PDB; PMID 31142841, 26344097, 36473924, 19214193, 31253574, 14755292; PDB:8pvy, PDB:8py2]